Reaction: alpha-Methyl-D-glucopyranoside <-> alpha-Methyl-D-glucopyranoside (SABIO-RK)

Mycoplasma gallisepticum: enzyme. Source: Sugar transport in Mycoplasma gallisepticum (PMID 5773029).
  - alpha-Methyl-D-glucopyranoside => alpha-Methyl-D-glucopyranoside; rate law Michaelis-Menten; pH 8, 37 °C; Vmax 5e-10 mol s^-1 g^-1, Km(alpha-Methyl-D-glucopyranoside) 1.05e-06 M
Salmonella typhimurium:
  - alpha-Methyl-D-glucopyranoside => alpha-Methyl-D-glucopyranoside; 25 °C; concentration(alpha-Methyl-D-glucopyranoside) 1e-05 to 0.001 M, Km(alpha-Methyl-D-glucopyranoside) 0.00017 M
  - alpha-Methyl-D-glucopyranoside => alpha-Methyl-D-glucopyranoside; 25 °C; concentration(Glucose) 0.0005 to 0.001 M, Ki(Glucose) 2e-05 M, concentration(alpha-Methyl-D-glucopyranoside) 5e-05 to 0.001 M
  - alpha-Methyl-D-glucopyranoside => alpha-Methyl-D-glucopyranoside; 25 °C; concentration(D-Mannose) 0.001 to 0.01 M, Ki(D-Mannose) 0.005 M, concentration(alpha-Methyl-D-glucopyranoside) 5e-05 to 0.001 M
  - alpha-Methyl-D-glucopyranoside => alpha-Methyl-D-glucopyranoside; 25 °C; Ki(Fructose) 0.03 M, concentration(Fructose) 0.001 to 0.01 M, concentration(alpha-Methyl-D-glucopyranoside) 5e-05 to 0.001 M